Reaction: (2Z,6E,10E)-geranylgeranyl diphosphate + 15 isopentenyl diphosphate = 15 diphosphate + Dehydrodolichol diphosphate
Not balanced or not checked.
Compounds:
- (2Z,6E,10E)-geranylgeranyl diphosphate (MNXM1102546; chebi:62639), C20H33O7P2, charge -3, SMILES CC(C)=CCC/C(C)=C/CC/C(C)=C/CC/C(C)=C\COP(=O)([O-])OP(=O)([O-])[O-]
- isopentenyl diphosphate (MNXM83; chebi:128769), C5H9O7P2, charge -3, SMILES C=C(C)CCOP(=O)([O-])OP(=O)([O-])[O-]
- diphosphate (MNXM11; chebi:33019), HO7P2, charge -3, SMILES [H]OP(=O)([O-])OP(=O)([O-])[O-]
- Dehydrodolichol diphosphate (MNXM148196; biggM:dedoldp)

The same reaction in each source database:
- BiGG: 15 Diphosphate + Dehydrodolichol diphosphate = 15 Isopentenyl diphosphate + Trans,trans,cis-Geranylgeranyl diphosphate

Names: Geranylgeranyltransferase (CHO)

Source identifiers: BiGG GGT
MetaNetX MNXR100133
